PIP5K1C (Homo sapiens): relations recorded in Comparative Toxicogenomics Database

PIP5K1C is affected by 2-methylcholine [PMID 21179406]; FR900359 [PMID 37730182]; N(alpha)-methyl-L-tryptophan [PMID 31054353]; Nor-9-carboxy-delta9-THC [PMID 30521419]; aflatoxin B1 [PMID 30157460]; aristolochic acid A [PMID 33212167]; atrazine [PMID 22378314]; bisphenol A [PMID 31601247]; bisphenol F [PMID 31601247]; caffeine [PMID 35688186]; chloroacetaldehyde [PMID 25596134]; cisplatin [PMID 25596134, 27594783]; clodronic acid [PMID 25596134]; clothianidin [PMID 31626844]; dicrotophos [PMID 28302478]; dioxygen [PMID 25596134]; fulvestrant [PMID 31601247]; gold molecular entity [PMID 34973136]; leflunomide [PMID 28988120]; ozone [PMID 35430440]; silicon dioxide [PMID 25895662]; temozolomide [PMID 31758290]; titanium dioxide [PMID 34973136]; trichostatin A [PMID 28542535]; urethane [PMID 28818685].
PIP5K1C is affected by valproic acid [PMID 29154799].